Reaction: 1,2-Diacyl-sn-glycerol(14:0/16:1(9Z)) (MNXM1091499) + Digalactosyl-diacylglycerol(n-C16 1) (MNXM147087) = 1,2-Diacyl-3-O-galactosyl-sn-glycerol(14:0/16:1(9Z)) (MNXM1093363) + 1,2-Diacyl-3-beta-D-galactosyl-sn-glycerol (n-C16 1) (MNXM146469)
Not balanced or not checked.

The same reaction in each source database:
- BiGG: 1,2-Diacyl-sn-glycerol(14:0/16:1(9Z)) + Digalactosyl-diacylglycerol(n-C16 1) = 1,2-Diacyl-3-O-galactosyl-sn-glycerol(14:0/16:1(9Z)) + 1,2-Diacyl-3-beta-D-galactosyl-sn-glycerol (n-C16 1)

Names: Galactolipid galactosyltransferase(16:1(9Z)/16:1(9Z))

Source identifiers: BiGG GGGT_HDE_HDE_2_h
MetaNetX MNXR157651
